MNXR158888: HMR 9612

Reaction: Na(+) (MNXM27) [side 1] + serotonin (MNXM357) [side 1] = Na(+) (MNXM27) [side 2] + serotonin (MNXM357) [side 2]
Mass and charge balanced. Transport between compartments.
Compounds:
- Na(+) (MNXM27; chebi:29101), Na, charge 1, SMILES [Na+]
- serotonin (MNXM357; chebi:350546), C10H13N2O, charge 1, SMILES [NH3+]CCC1=CNC2=C1C=C(O)C=C2

The same reaction in each source database:
- BiGG HMR_9612 (HMR 9612): Sodium [cytosol] + Serotonin [cytosol] = Sodium [extracellular] + Serotonin [extracellular]
- VMH HMR_9612: Sodium [extracellular] + Serotonin [extracellular] => Sodium [cytosol] + Serotonin [cytosol]
